Pathway figure: Elucidated mechanism of OMVs
Paper: Adjuvants for Helicobacter pylori vaccines: Outer membrane vesicles provide an alternative strategy. Hanchi Zhang, et al. Virulence. 2024 Nov 5;15(1). PMC11583678, F4
Candidate Homo sapiens genes, from OCR of the figure and alias matching: APC, CD4, CD28, MYD88

Caption: The elucidated mechanism of OMVs. (1) Mucosal responses: PAMPs on OMVs enable the innate immune system to recognize OMVs through PRRs on APCs, increasing IgA concentration (a sign of elevated mucosal immune responses). (2) Antigen presentation: APCs processes internalized OMVs. Stimulated APCs load OMVs-derived protein antigens as signal I onto MHC-II and then present them to TCR on T cells, while the B7 protein co-stimulator induces signal II by recognizing CD28. These ligands collaborate to provide the stimuli required for CD4+ T cell activation, including the main subsets, Th1 and Th17 cells. In addition, PAMPs on OMVs enhance the local IL-17A production, which also contributes to the occurrence of Th17 immune responses. (3) Cross-presentation: OMVs present antigens as a mixture of exogenous antigens to CD8+ T cells to accelerate the DCs maturation and program them to perform antigen-specific cross-presentation via the MyD88 signalling pathway
